Regulator: SLC2A10 (solute carrier family 2 member 10)
Species: Homo sapiens
Database: CollecTRI2
Regulator class: other regulator or complex
Content: signed links from curated resources and from text mining of abstracts (ExTRI2); counts in brackets are statements of an increase or a decrease

Activated targets (1):
- DCN (decorin): GOA; PMID 16550171

Repressed targets (1):
- VCAN (versican): GOA; PMID 16550171
